Organism: Rhodobacter capsulatus (strain ATCC BAA-309 / NBRC 16581 / SB1003)

Member: Isopentenyl-diphosphate Delta-isomerase, gene idi (RCAP_rcc00674), UniProt P26173, EC 5.3.3.2
  isopentenyl diphosphate = dimethylallyl diphosphate [RHEA:23284]
  Cofactors: Mg(2+), Mn(2+)
  Location: Cytoplasm
  Function: Catalyzes the 1,3-allylic rearrangement of the homoallylic substrate isopentenyl (IPP) to its highly electrophilic allylic isomer, dimethylallyl diphosphate (DMAPP).
  Evidence for the pathway: by sequence model

Pathway: chlorophyll biosynthesis (porphyrin-containing compound metabolism) in Rhodobacter capsulatus (strain ATCC BAA-309 / NBRC 16581 / SB1003).
